MAPK6 (mitogen-activated protein kinase 6)
Homo sapiens, PhosphoSitePlus kinase-substrate dataset

Notation: residue and position, then seven residues on each side, with modifiable residues in lower case

Substrates (4):
- MAPK6 (mitogen-activated protein kinase 6): S189 ySHKGHLsEGLVTkW in Pkinase (in vitro)
- TDP2 (tyrosyl-DNA phosphodiesterase 2): S60 EMERALNsyFEPPVE in UBA_4 (in vitro)
- NCOA3 (nuclear receptor coactivator 3): S857 PPYNRAVsLDsPVsV (in vivo and in vitro)
- SVIL (supervillin): S245 sFtEVPRsPKHAHSS (in vivo and in vitro)
